EC 1.18.6.1: nitrogenase (BRENDA) (part 1 of 8)
Reaction: 8 reduced ferredoxin + 8 H+ + N2 + 16 ATP + 16 H2O = 8 oxidized ferredoxin + H2 + 2 NH3 + 16 ADP + 16 phosphate
Class: Oxidoreductases > Acting on iron-sulfur proteins as donors > With dinitrogen as acceptor
Synonyms: ARA, dinitrogenase, EC 1.18.2.1, Kp2, Mo-nitrogenase, molybdenum nitrogenase, molybdenum-containing nitrogenase, molybdenum-nitrogenase, More, NifDK, NifH2, nitrogenase Fe protein, nitrogenase Fe-protein, nitrogenase FeVco, nitrogenase iron-protein, V-nitrogenase, vanadium nitrogenase, vanadium-nitrogenase
BRENDA pathways: nitrate assimilation
KEGG pathways: Chloroalkane and chloroalkene degradation; Microbial metabolism in diverse environments; Nitrogen metabolism
MetaCyc pathways: nitrogen fixation I (ferredoxin)

Protein:
- Anabaena cylindrica, Anabaena sp., Azospirillum sp., Azotobacter sp., Azotobacter vinelandii, Cereibacter sphaeroides, Chlorobium sp., Chromatium sp., Clostridium pasteurianum, Desulfovibrio sp., Frankia sp., Gloeothece sp., Klebsiella pneumoniae, Leptolyngbya boryana, Paenibacillus polymyxa, Rhizobium leguminosarum, Rhodopseudomonas sp., Rhodospirillum rubrum, Allochromatium vinosum, Rhodobacter capsulatus, Azotobacter chroococcum, Bradyrhizobium japonicum, Bradyrhizobium lupini, Corynebacterium flavescens, Gloeocapsa sp., Ornithopus sativus, Cyanobacterium sp., Trichormus variabilis, Beggiatoa alba, Beggiatoa alba B18LD, Nitrospirillum amazonense, Nitrospirillum amazonense Y1, Azospirillum brasilense, Oscillatoria sp., Rhizobium sp., Xanthobacter autotrophicus, Rhodobacter capsulatus B10S, Azotobacter vinelandii OP, Azotobacter vinelandii DJ1310, Herbaspirillum seropedicae, Klebsiella pneumoniae M5a1, Azotobacter vinelandii DJ, Methanococcus maripaludis, Azotobacter vinelandii DJ995, Azoarcus sp., Azoarcus sp. BH72, Anabaena sp. PCC 7120, Klebsiella pneumoniae UN1217, Mesorhizobium loti, Rhodopseudomonas palustris, Methanosarcina barkeri, Methanosarcina barkeri 227, Azotobacter vinelandii DJ1260, Azotobacter vinelandii DJ1143, Dysgonomonas capnocytophagoides, Klebsiella oxytoca, Lacrimispora aerotolerans, Stenotrophomonas sp. gx-44, Fischerella sp., Paenibacillus polymyxa WLY78 [Haaker 1987, Duyvis 1998, Kavanagh 1992, Vignais 1985, Eady 1980, Winter 1976, Eady 1974, Mortenson 1979, Shah 1984, Houchins 1984, Palmer 1975, Pau 1989a, Weininger 1982, Burns 1972, Morningstar 1987, Shah 1986, Bulen 1972, Mortenson 1972, Polman 1988, Song 1985, Burgess 1980, Tso 1974, Whitting 1974, Oelze 1988, Yates 1975]
- further papers [Berndt 1978, Emerich 1978, Hallenbeck 1979, Hallenbeck 1982, Zumft 1975, Duyvis 1994, Schneider 1997, Siemann 2002, Rasche 1997, Erickson 1999, Fisher 2000, Christiansen 2000, Dilworth 1998, Johnson 1996, Kim 1995, Benton 2003, Klassen 2003, Cui 2003, Rubio 2004, Barney 2004, Zhang 2005, Barney 2005, Fisher 2006, Huergo 2005, Dance 2005]
- further papers [Lee 2005, Dodsworth 2005, Hu 2005, Dodsworth 2007, Petersen 2008a, Petersen 2008b, Dos Santos 2007, Oetjen 2009, Masukawa 2010, Hu 2010, Soboh 2010, Roth 2010, Thapanapongworakul 2010, Lee 2010, Kaiser 2011, Heiniger 2012, Danyal 2011, Mayweather 2012, Ni 2013, Lobo 1990, Yang 2011, Dodsworth 2006, Wiig 2011, Lukoyanov 2012, Lee 2012]
- further papers [Yang 2013, Sickerman 2017, Spatzal 2015, Buren 2018, McDonald 2015, Lukoyanov 2015, Morrison 2017, Vernon 2017, Hu 2014, Li 2016, Rebelein 2017, Ivleva 2016, Fay 2015, Stal 2017, Spatzal 2014, Liu 2019]
- 2 forms of VFe protein; Azotobacter vinelandii [Blanchard 1996]
- 301; Corynebacterium flavescens, Corynebacterium flavescens 301 [Eady 1974]
- B1611; F243; Anabaena cylindrica [Xue 2017]
- C-M 74; Escherichia coli, Escherichia coli C-M 74 [Eady 1974]
- F280; Nostoc sp. [Xue 2017]
- NifH2 is one of two homologues of NifH in Methanocaldococcus jannaschii; Methanocaldococcus jannaschii [Huang 2011]
- ORS571; Rhizobium sp., Rhizobium sp. ORS 571 [Haaker 1987]
- ORS571, associated with Sesbania rostrata; Rhizobium sp. [Kush 1985]
- a marine unicellular diazotrophic cyanobacterium; Crocosphaera watsonii, Crocosphaera watsonii WH8501 [Compaore 2010]
- a terrestrial unicellular diazotrophic cyanobacterium; Gloeothece sp., Gloeothece sp. PCC6909 [Compaore 2010]
- associated with Glycine max; Bradyrhizobium japonicum [Eady 1974]
- associated with Lupinus luteus; Bradyrhizobium lupini [Eady 1974]
- associated with Phaseolus aureus or Vigna sinensis; Rhizobium sp. [Eady 1974]
- contains 3 classes of nitrogenase, the second contains V, the third is encoded by a separate set of genes and is lacking V and Mo and is inhibited by V and Mo; Azotobacter vinelandii [Pau 1989a, Pau 1989b]
- contains Mo- and V-nitrogenases; Azotobacter chroococcum, Azotobacter chroococcum YM68A [Fay 2010]
- enzyme activity increases with increasing concentration of O2 in the root zone. Photosynthetic rate, plant dry mass, leaf N content, and nodule fresh mass are maximal in plants maintained with 15-25% O2 in the root zone; Alnus maritima [Kratsch 2005]
- expression of nitrogenase in the absence of NH4+ and at initial O2 concentrations above 5% in the culture atmosphere; Gluconacetobacter diazotrophicus [Fisher 2005]
- in endosymbiosis with sugarcane, Saccharum officinarum; Gluconacetobacter diazotrophicus, Gluconacetobacter diazotrophicus PAL 5 [Tejera 2004]
- inoculated with symbiont Mesorhizobium loti strain New Zealand Palmerston 2235; Lotus japonicus [Kato 2010]
- low activity; Desulfovibrio desulfuricans [Eady 1974]
- molybdenum-dependent enzyme variant; Azotobacter vinelandii [Seefeldt 2004]
- nitrogen fixation complex is encoded on nif gene cluster; Klebsiella pneumoniae, Bradyrhizobium japonicum, Trichormus variabilis, Azotobacter vinelandii, Azotobacter chroococcum, Clostridium pasteurianum [Shah 1984, Fuhrmann 1982, Hirschberg 1985, Christiansen 1998, Bursey 1998, Kim 1994]
- nitrogen fixation complex is encoded on nif gene cluster; 2 forms of VFe protein; Azotobacter vinelandii [Kim 1994]
- nitrogen fixation complex is encoded on nif gene cluster; iron-only nitrogenase and molybdenum nitrogenase; Rhodobacter capsulatus [Schneider 1997, Siemann 2002]
- recombinant strain DJ1373 expressing mutant V70I; Azotobacter vinelandii [Curatti 2007]
- strains 110 or 2134, anaerobically and aerobically isolated bacteroid from nodules of soybean; Bradyrhizobium japonicum [Karr 2003]
- theoretical investigation of the binding of N2 to the Fe7MoS9N(homocitrate)(cysteine)(histidine) active site, calculation of reaction profiles and activation energies for the association and dissociation of N2; Azotobacter vinelandii [Dance 2007]
- wild-type strain B10S, molybdenum-containing, nif-encoded enzyme variant; Rhodobacter capsulatus [Siemann 2003]
- nifD (P00466), nifK (P09772) (alpha and beta chains); Klebsiella pneumoniae [Morrison 2015]
- nifD (P00467), nifK (P11347) (alpha and beta chains); Clostridium pasteurianum [Morrison 2015]
- nifD (P07328); Azotobacter vinelandii [Sarma 2010, Yang 2014]
- nifD (P07328), nifK (P07329) (alpha and beta chains); Azotobacter vinelandii, Azotobacter vinelandii DJ1264 [Morrison 2015, Scott 2014, Dance 2017, Keable 2018]
- nifH1 (P00459); Azotobacter vinelandii [Igarashi 2003]
- nifH1 (P00459) (several strains); Azotobacter vinelandii [Shaw 2014]

References:
[Haaker 1987] Haaker, H.; Klugkist, J. The bioenergetics of electron transport to nitrogenase (1987), FEMS Microbiol. Rev., 46, 57-71.
[Duyvis 1998] Duyvis, M.G.; Wassink, H.; Haaker, H. Nitrogenase of Azotobacter vinelandii: kinetic analysis of the Fe protein redox cycle (1998), Biochemistry, 37, 17345-17354.
[Kavanagh 1992] Kavanagh, E.P.; Hill, S. Oxygen inhibition of nitrogenase activity in Klebsiella pneumoniae (1992), J. Gen. Microbiol., 139, 1307-1314.
[Vignais 1985] Vignais, P.M.; Colbeau, A.; Willison, J.C.; Jouanneau, Y. Hydrogenase, nitrogenase, and hydrogen metabolism in the photosynthetic bacteria (1985), Adv. Microb. Physiol., 26, 155-234.
[Eady 1980] Eady, R.R. Isolation and characterization of various nitrogenases (1980), Methods Enzymol., 69, 753-778.
[Winter 1976] Winter, H.C.; Burris, R.H. Nitrogenase (1976), Annu. Rev. Biochem., 45, 409-426.
[Eady 1974] Eady, R.R.; Postgate, J.R. Nitrogenase (1974), Nature, 249, 805-810.
[Mortenson 1979] Mortenson, L.E.; Thorneley, R.N.F. Structure and function of nitrogenase (1979), Annu. Rev. Biochem., 48, 387-418.
[Shah 1984] Shah, V.K.; Ugalde, R.A.; Imperial, J.; Brill, W.J. Molybdenum in nitrogenase (1984), Annu. Rev. Biochem., 53, 231-257.
[Houchins 1984] Houchins, J.P. The physiology and biochemistry of hydrogen metabolism in cyanobacteria (1984), Biochim. Biophys. Acta, 768, 227-255.
[Palmer 1975] Palmer, G. Iron-sulfur proteins (1975), The Enzymes, 3rd Ed. (Boyer, P. D. , ed. ), 12, 1-56.
[Pau 1989a] Pau, R.N. Nitrogenases without molybdenum (1989), Trends Biochem. Sci., 14, 183-186.
[Fuhrmann 1982] Fuhrmann, M.; Hennecke, H. Coding properties of cloned nitrogenase structural genes from Rhizobium japonicum (1982), Mol. Gen. Genet., 187, 419-425.
[Hirschberg 1985] Hirschberg, R.; Samson, S.M.; Kimmel, B.E.; Page, K.A.; Collins, J.J.; Myers, J.A.; Yarbrough, L.R. Cloning and characterization of nitrogenase genes from Anabaena variabilis (1985), J. Biotechnol., 2, 23-37.
[Weininger 1982] Weininger, M.S.; Mortenson, L.E. Crystallographic properties of the MoFe proteins of nitrogenase from Clostridium pasteurianum and Azotobacter vinelandii (1982), Proc. Natl. Acad. Sci. USA, 79, 379-380.
[Burns 1972] Burns, R.C.; Hardy, R.W.F. Purification of nitrogenase and crystallization of its Mo-Fe protein (1972), Methods Enzymol., 24, 480-496.
[Pau 1989b] Pau, R.N.; Mitchenall, L.A.; Robson, R.L. Genetic evidence for an Azotobacter vinelandii nitrogenase lacking molybdenum and vanadium (1989), J. Bacteriol., 171, 124-129.
[Morningstar 1987] Morningstar, J.E.; Johnson, M.K.; Case, E.E.; Hales, B.J. Characterization of the metal clusters in the nitrogenase molybdenum-iron and vanadium-iron proteins of Azotobacter vinelandii using magnetic circular dichroism spectroscopy (1987), Biochemistry, 26, 1795-1800.
[Shah 1986] Shah, V.K. Isolation and characterization of nitrogenase from Klebsiella pneumoniae (1986), Methods Enzymol., 118, 511-519.
[Bulen 1972] Bulen, W.A.; LeComte, J.R. Nitrogenase complex and its components (1972), Methods Enzymol., 24B, 456-470.
[Mortenson 1972] Mortenson, L.E. Purification aof nitrogenase from Clostridium pasteurianum (1972), Methods Enzymol., 24B, 446-456.
[Polman 1988] Polman, J.K.; Larkin, J.M. Properties of in vivo nitrogenase activity in Beggiatoa alba (1988), Arch. Microbiol., 150, 126-130.
[Song 1985] Song, S.D.; Hartmann, A.; Burris, R.H. Purification and properties of the nitrogenase of Azospirillum amazonense (1985), J. Bacteriol., 164, 1271-1277.
[Kush 1985] Kush, A.; Elmerich, C.; Aubert, J.P. Nitrogenase of Sesbania Rhizobium strain ORS571: purification, properties, and 'switch-off' by ammonia (1985), J. Gen. Microbiol., 131, 1765-1777.
[Burgess 1980] Burgess, B.K.; Jacobs, D.B.; Stiefel, E.I. Large-scale purification of high activity Azotobacter vinelandii nitrogenase (1980), Biochim. Biophys. Acta, 614, 196-209.
[Tso 1974] Tso, M.Y.W. Some properties of the nitrogenase proteins from Clostridium pasteurianum. Molecular weight, subunit structure, isoelectric point and EPR spectra (1974), Arch. Microbiol., 99, 71-80.
[Whitting 1974] Whitting, M.J.; Dilworth, M.J. Legume root nodule nitrogenase. Purification, properties, and studies on its genetic control (1974), Biochim. Biophys. Acta, 371, 337-351.
[Oelze 1988] Oelze, J. Mechanismen zum Schutz der Sauerstoff-labilen Nitrogenase (1988), Forum Mikrobiol., 4, 116-126.
[Yates 1975] Yates, M.G.; Planque, K.; Eur. J. Biochem. 60, 467-476 (1975) Nitrogenase from Azotobacter chroococcum. Purification and properties of the component proteins
[Berndt 1978] Berndt, H.; Lowe, D.J.; Yates, M.G. The nitrogen-fixing system of Corynebacterium autotrophicum. Purification and properties of the nitrogenase components and two ferredoxins (1978), Eur. J. Biochem., 86, 133-142.
[Emerich 1978] Emerich, D.W.; Burris, R.H. Nitrogenase from Bacillus polymyxa. Purification and properties of the component proteins (1978), Biochim. Biophys. Acta, 536, 172-183.
[Hallenbeck 1979] Hallenbeck, P.C.; Kostel, P.J.; Benemann, J.R. Purification and properties of nitrogenase from the cyanobacterium, Anabaena cylindrica (1979), Eur. J. Biochem., 98, 275-284.
[Hallenbeck 1982] Hallenbeck, P.C.; Meyer, C.; Vignais, P.M. Nitrogenase from the photosynthetic bacterium Rhodopseudomonas capsulata: purification and molecular properties (1982), J. Bacteriol., 149, 708-717.
[Zumft 1975] Zumft, W.G.; Mortenson, L.E. The nitrogen-fixing complex of bacteria (1975), Biochim. Biophys. Acta, 416, 1-52.
[Duyvis 1994] Duyvis, M.G.; Wassink, H.; Haaker, H. Pre-steady-state MgATP-dependent proton production and electron transfer by nitrogenase from Azotobacter vinelandii (1994), Eur. J. Biochem., 225, 881-890.
[Schneider 1997] Schneider, K.; Gollan, U.; Drottboom, M.; Selsemeier-Voigt, S.; Muller, A. Comparative biochemical characterization of the iron-only nitrogenase and the molybdenum nitrogenase from Rhodobacter capsulatus (1997), Eur. J. Biochem., 244, 789-800.
[Siemann 2002] Siemann, S.; Schneider, K.; Drottboom, M.; Muller, A. The Fe-only nitrogenase and the Mo nitrogenase from Rhodobacter capsulatus: a comparative study on the redox properties of the metal clusters present in the dinitrogenase components (2002), Eur. J. Biochem., 269, 1650-1661.
[Rasche 1997] Rasche, M.E.; Seefeldt, L.C.; Biochemistry 36, 8574-8585 (1997) Reduction of thiocyanate, cyanate, and carbon disulfide by nitrogenase: kinetic characterization and EPR spectroscopic analysis
[Christiansen 1998] Christiansen, J.; Goodwin, P.J.; Lanzilotta, W.N.; Seefeldt, L.C.; Dean, D.R. Catalytic and biophysical properties of a nitrogenase Apo-MoFe protein produced by a nifB-deletion mutant of Azotobacter vinelandii (1998), Biochemistry, 37, 12611-12623.
[Erickson 1999] Erickson, J.A.; Nyborg, A.C.; Johnson, J.L.; Truscott, S.M.; Gunn, A.; Nordmeyer, F.R.; Watt, G.D. Enhanced efficiency of ATP hydrolysis during nitrogenase catalysis utilizing reductants That form the all-ferrous redox state of the Fe protein (1999), Biochemistry, 38, 14279-14285.
[Fisher 2000] Fisher, K.; Dilworth, M.J.; Kim, C.H.; Newton, W.E. Azotobacter vinelandii nitrogenases with substitutions in the FeMo-cofactor environment of the MoFe protein: effects of acetylene or ethylene on interactions with H+, HCN, and CN- (2000), Biochemistry, 39, 10855-10865.
[Bursey 1998] Bursey, E.H.; Burgess, B.K. Characterization of a variant iron protein of nitrogenase that is impaired in its ability to adopt the MgATP-induced conformational change (1998), J. Biol. Chem., 273, 16927-16934.
[Christiansen 2000] Christiansen, J.; Cash, V.L.; Seefeldt, L.C.; Dean, D.R. Isolation and characterization of an acetylene-resistant nitrogenase (2000), J. Biol. Chem., 275, 11459-11464.
[Dilworth 1998] Dilworth, M.J.; Fisher, K.; Kim, C.H.; Newton, W.E. Effects on substrate reduction of substitution of histidine-195 by glutamine in the alpha-subunit of the MoFe protein of Azotobacter vinelandii nitrogenase (1998), Biochemistry, 37, 17495-17505.
[Kim 1994] Kim, J.; Rees, D.C. Nitrogenase and biological nitrogen fixation (1994), Biochemistry, 33, 389-397.
[Johnson 1996] Johnson, J.L.; Tolley, A.M.; Erickson, J.A.; Watt, G.D. Steady-state kinetic studies of dithionite utilization, component protein interaction, and the formation of an oxidized iron protein intermediate during Azotobacter vinelandii nitrogenase catalysis (1996), Biochemistry, 35, 11336-11342.
[Blanchard 1996] Blanchard, C.Z.; Hales, B.J. Isolation of two forms of the nitrogenase VFe protein from Azotobacter vinelandii (1996), Biochemistry, 35, 472-478.
[Kim 1995] Kim, C.H.; Newton, W.E.; Dean, D.R. Role of the MoFe protein alpha-subunit histidine-195 residue in FeMo-cofactor binding and nitrogenase catalysis (1995), Biochemistry, 34, 2798-2808.
[Siemann 2003] Siemann, S.; Schneider, K.; Oley, M.; Muller, A. Characterization of a tungsten-substituted nitrogenase isolated from Rhodobacter capsulatus (2003), Biochemistry, 42, 3846-3857.
[Benton 2003] Benton, P.M.; Laryukhin, M.; Mayer, S.M.; Hoffman, B.M.; Dean, D.R.; Seefeldt, L.C. Localization of a substrate binding site on the FeMo-cofactor in nitrogenase: trapping propargyl alcohol with an alpha-70-substituted MoFe protein (2003), Biochemistry, 42, 9102-9109.
[Seefeldt 2004] Seefeldt, L.C.; Dance, I.G.; Dean, D.R. Substrate interactions with nitrogenase: Fe versus Mo (2004), Biochemistry, 43, 1401-1409.
[Tejera 2004] Tejera, N.A.; Ortega, E.; Rodes, R.; Lluch, C. Influence of carbon and nitrogen sources on growth, nitrogenase activity, and carbon metabolism of Gluconacetobacter diazotrophicus (2004), Can. J. Microbiol., 50, 745-750.
[Igarashi 2003] Igarashi, R.Y.; Seefeldt, L.C. Nitrogen fixation: the mechanism of the Mo-dependent nitrogenase (2003), Crit. Rev. Biochem. Mol. Biol., 38, 351-384.
[Klassen 2003] Klassen, G.; de Oliveira Pedrosa, F.; de Souza, E.M.; Yates, M.G.; Rigo, L.U. Nitrogenase activity of Herbaspirillum seropedicae grown under low iron levels requires the products of nifXorf1 genes (2003), FEMS Microbiol. Lett., 224, 255-259.
[Cui 2003] Cui, Z.; Dunford, A.J.; Durrant, M.C.; Henderson, R.A.; Smith, B.E. Binding sites of nitrogenase: kinetic and theoretical studies of cyanide binding to extracted FeMo-cofactor derivatives (2003), Inorg. Chem., 42, 6252-6264.
[Rubio 2004] Rubio, L.M.; Singer, S.W.; Ludden, P.W. Purification and characterization of NafY (apodinitrogenase gamma subunit) from Azotobacter vinelandii (2004), J. Biol. Chem., 279, 19739-19746.
[Barney 2004] Barney, B.M.; Igarashi, R.Y.; Dos Santos, P.C.; Dean, D.R.; Seefeldt, L.C. Substrate interaction at an iron-sulfur face of the FeMo-cofactor during nitrogenase catalysis (2004), J. Biol. Chem., 279, 53621-53624.
[Karr 2003] Karr, D.B.; Oehrle, N.W.; Emerich, D.W. Recovery of nitrogenase from aerobically isolated soybean nodule bacteroids (2003), Plant Soil, 257, 27-33.
[Zhang 2005] Zhang, Y.; Pohlmann, E.L.; Roberts, G.P. GlnD is essential for NifA activation, NtrB/NtrC-regulated gene expression, and posttranslational regulation of nitrogenase activity in the photosynthetic, nitrogen-fixing bacterium Rhodospirillum rubrum (2005), J. Bacteriol., 187, 1254-1265.
[Barney 2005] Barney, B.M.; Laryukhin, M.; Igarashi, R.Y.; Lee, H.I.; Dos Santos, P.C.; Yang, T.C.; Hoffman, B.M.; Dean, D.R.; Seefeldt, L.C. Trapping a hydrazine reduction intermediate on the nitrogenase active site (2005), Biochemistry, 44, 8030-8037.
[Fisher 2005] Fisher, K.; Newton, W.E. Nitrogenase proteins from Gluconacetobacter diazotrophicus, a sugarcane-colonizing bacterium (2005), Biochim. Biophys. Acta, 1750, 154-165.
[Fisher 2006] Fisher, K.; Lowe, D.J.; Petersen, J. Vanadium (V) is reduced by the 'as isolated' nitrogenase Fe-protein at neutral pH (2006), Chem. Commun. (Camb. ), 2006, 2807-2809.
[Huergo 2005] Huergo, L.F.; Filipaki, A.; Chubatsu, L.S.; Yates, M.G.; Steffens, M.B.; Pedrosa, F.O.; Souza, E.M. Effect of the over-expression of PII and PZ proteins on the nitrogenase activity of Azospirillum brasilense (2005), FEMS Microbiol. Lett., 253, 47-54.
[Dance 2005] Dance, I. The hydrogen chemistry of the FeMo-co active site of nitrogenase (2005), J. Am. Chem. Soc., 127, 10925-10942.
[Lee 2005] Lee, H.I.; Sorlie, M.; Christiansen, J.; Yang, T.C.; Shao, J.; Dean, D.R.; Hales, B.J.; Hoffman, B.M. Electron inventory, kinetic assignment (E(n)), structure, and bonding of nitrogenase turnover intermediates with C2H2 and CO (2005), J. Am. Chem. Soc., 127, 15880-15890.
[Dance 2007] Dance, I. The mechanistically significant coordination chemistry of dinitrogen at FeMo-co, the catalytic site of nitrogenase (2007), J. Am. Chem. Soc., 129, 1076-1088.
[Dodsworth 2005] Dodsworth, J.A.; Cady, N.C.; Leigh, J.A. 2-Oxoglutarate and the PII homologues NifI1 and NifI2 regulate nitrogenase activity in cell extracts of Methanococcus maripaludis (2005), Mol. Microbiol., 56, 1527-1538.
[Kratsch 2005] Kratsch, H.A.; Graves, W.R. Oxygen concentration affects nodule anatomy and nitrogenase activity of Alnus maritima (2005), Plant Cell Environ., 28, 688-696.
[Hu 2005] Hu, Y.; Corbett, M.C.; Fay, A.W.; Webber, J.A.; Hedman, B.; Hodgson, K.O.; Ribbe, M.W. Nitrogenase reactivity with P-cluster variants (2005), Proc. Natl. Acad. Sci. USA, 102, 13825-13830.
[Dodsworth 2007] Dodsworth, J.A.; Leigh, J.A. NIFI1,2 inhibits nitrogenase by competing with Fe protein for binding to the MoFe protein (2007), Biochem. Biophys. Res. Commun., 364, 378-382.
[Petersen 2008a] Petersen, J.; Fisher, K.; Lowe, D.J. Structural basis for VO2+ inhibition of nitrogenase activity (A): 31P and 23Na interactions with the metal at the nucleotide binding site of the nitrogenase Fe protein identified by ENDOR spectroscopy (2008), J. Biol. Inorg. Chem., 13, 623-635.
[Petersen 2008b] Petersen, J.; Mitchell, C.J.; Fisher, K.; Lowe, D.J. Structural basis for VO(2+)-inhibition of nitrogenase activity: (B) pH-sensitive inner-sphere rearrangements in the 1H-environment of the metal coordination site of the nitrogenase Fe-protein identified by ENDOR spectroscopy (2008), J. Biol. Inorg. Chem., 13, 637-650.
[Dos Santos 2007] Dos Santos, P.C.; Mayer, S.M.; Barney, B.M.; Seefeldt, L.C.; Dean, D.R. Alkyne substrate interaction within the nitrogenase MoFe protein (2007), J. Inorg. Biochem., 101, 1642-1648.
[Curatti 2007] Curatti, L.; Hernandez, J.A.; Igarashi, R.Y.; Soboh, B.; Zhao, D.; Rubio, L.M. In vitro synthesis of the iron-molybdenum cofactor of nitrogenase from iron, sulfur, molybdenum, and homocitrate using purified proteins (2007), Proc. Natl. Acad. Sci. USA, 104, 17626-17631.
[Oetjen 2009] Oetjen, J.; Reinhold-Hurek, B. Characterization of the DraT/DraG system for posttranslational regulation of nitrogenase in the endophytic betaproteobacterium Azoarcus sp. strain BH72 (2009), J. Bacteriol., 191, 3726-3735.
[Kato 2010] Kato, K.; Kanahama, K.; Kanayama, Y. Involvement of nitric oxide in the inhibition of nitrogenase activity by nitrate in Lotus root nodules (2010), J. Plant Physiol., 167, 238-241.
[Huang 2011] Huang, K.; Ma, J.; Yuan, Y.; Gao, Y. Cloning, expression, purification, crystallization and preliminary crystallographic analysis of NifH2 from Methanocaldococcus jannaschii (2011), Acta Crystallogr. Sect. F, 67, 133-135.
[Masukawa 2010] Masukawa, H.; Inoue, K.; Sakurai, H.; Wolk, C.P.; Hausinger, R.P. Site-directed mutagenesis of the Anabaena sp. strain PCC 7120 nitrogenase active site to increase photobiological hydrogen production (2010), Appl. Environ. Microbiol., 76, 6741-6750.
[Hu 2010] Hu, Y.; Fay, A.W.; Lee, C.C.; Wiig, J.A.; Ribbe, M.W. Dual functions of NifEN: insights into the evolution and mechanism of nitrogenase (2010), Dalton Trans., 39, 2964-2971.
[Compaore 2010] Compaore, J.; Stal, L. Oxygen and the light-dark cycle of nitrogenase activity in two unicellular cyanobacteria (2010), Environ. Microbiol., 12, 54-62.
[Soboh 2010] Soboh, B.; Boyd, E.S.; Zhao, D.; Peters, J.W.; Rubio, L.M. Substrate specificity and evolutionary implications of a NifDK enzyme carrying NifB-co at its active site (2010), FEBS Lett., 584, 1487-1492.
[Fay 2010] Fay, A.W.; Blank, M.A.; Lee, C.C.; Hu, Y.; Hodgson, K.O.; Hedman, B.; Ribbe, M.W. Characterization of isolated nitrogenase FeVco (2010), J. Am. Chem. Soc., 132, 12612-12618.
[Roth 2010] Roth, L.E.; Nguyen, J.C.; Tezcan, F.A. ATP- and iron-protein-independent activation of nitrogenase catalysis by light (2010), J. Am. Chem. Soc., 132, 13672-13674.
[Sarma 2010] Sarma, R.; Barney, B.; Keable, S.; Dean, D.; Seefeldt, L.; Peters, J. Insights into substrate binding at FeMo-cofactor in nitrogenase from the structure of an alpha70Ile MoFe protein variant (2010), J. Inorg. Biochem., 104, 385-389.
[Thapanapongworakul 2010] Thapanapongworakul, N.; Nomura, M.; Shimoda, Y.; Sato, S.; Tabata, S.; Tajima, S. NAD+-malic enzyme affects nitrogenase activity of Mesorhizobium loti bacteroids in Lotus japonicus nodules (2010), Plant Biotechnol., 27, 31-316.
[Lee 2010] Lee, C.C.; Hu, Y.; Ribbe, M.W. Vanadium nitrogenase reduces CO (2010), Science, 329, 642.
[Kaiser 2011] Kaiser, J.T.; Hu, Y.; Wiig, J.A.; Rees, D.C.; Ribbe, M.W. Structure of precursor-bound NifEN: a nitrogenase FeMo cofactor maturase/insertase (2011), Science, 331, 91-94.
[Heiniger 2012] Heiniger, E.K.; Oda, Y.; Samanta, S.K.; Harwood, C.S. How posttranslational modification of nitrogenase is circumvented in Rhodopseudomonas palustris strains that produce hydrogen gas constitutively (2012), Appl. Environ. Microbiol., 78, 1023-1032.
[Danyal 2011] Danyal, K.; Dean, D.R.; Hoffman, B.M.; Seefeldt, L.C. Electron transfer within nitrogenase: evidence for a deficit-spending mechanism (2011), Biochemistry, 50, 9255-9263.
[Mayweather 2012] Mayweather, D.; Danyal, K.; Dean, D.R.; Seefeldt, L.C.; Hoffman, B.M. Temperature invariance of the nitrogenase electron transfer mechanism (2012), Biochemistry, 51, 8391-8398.
[Ni 2013] Ni, F.; Lee, C.C.; Hwang, C.S.; Hu, Y.; Ribbe, M.W.; McKenna, C.E. Reduction of fluorinated cyclopropene by nitrogenase (2013), J. Am. Chem. Soc., 135, 10346-10352.
[Lobo 1990] Lobo, A.L.; Zinder, S.H. Nitrogenase in the archaebacterium Methanosarcina barkeri 227 (1990), J. Bacteriol., 172, 6789-6796.
[Yang 2011] Yang, Z.Y.; Dean, D.R.; Seefeldt, L.C. Molybdenum nitrogenase catalyzes the reduction and coupling of CO to form hydrocarbons (2011), J. Biol. Chem., 286, 19417-19421.
[Dodsworth 2006] Dodsworth, J.A.; Leigh, J.A. Regulation of nitrogenase by 2-oxoglutarate-reversible, direct binding of a PII-like nitrogen sensor protein to dinitrogenase (2006), Proc. Natl. Acad. Sci. USA, 103, 9779-9784.
[Wiig 2011] Wiig, J.A.; Hu, Y.; Ribbe, M.W. NifEN-B complex of Azotobacter vinelandii is fully functional in nitrogenase FeMo cofactor assembly (2011), Proc. Natl. Acad. Sci. USA, 108, 8623-8627.
[Lukoyanov 2012] Lukoyanov, D.; Yang, Z.Y.; Barney, B.M.; Dean, D.R.; Seefeldt, L.C.; Hoffman, B.M. Unification of reaction pathway and kinetic scheme for N2 reduction catalyzed by nitrogenase (2012), Proc. Natl. Acad. Sci. USA, 109, 5583-5587.
[Lee 2012] Lee, C.C.; Hu, Y.; Ribbe, M.W. ATP-independent substrate reduction by nitrogenase P-cluster variant (2012), Proc. Natl. Acad. Sci. USA, 109, 6922-6926.
[Yang 2013] Yang, Z.Y.; Khadka, N.; Lukoyanov, D.; Hoffman, B.M.; Dean, D.R.; Seefeldt, L.C. On reversible H2 loss upon N2 binding to FeMo-cofactor of nitrogenase (2013), Proc. Natl. Acad. Sci. USA, 110, 16327-16332.
[Shaw 2014] Shaw, S.; Lukoyanov, D.; Danyal, K.; Dean, D.R.; Hoffman, B.M.; Seefeldt, L.C. Nitrite and hydroxylamine as nitrogenase substrates mechanistic implications for the pathway of N2 reduction (2014), J. Am. Chem. Soc., 136, 12776-12783 .
[Xue 2017] Xue, C.; Wang, L.; Wu, T.; Zhang, S.; Tang, T.; Wang, L.; Zhao, Q.; Sun, Y. Characterization of co-cultivation of cyanobacteria on growth, productions of polysaccharides and extracellular proteins, nitrogenase activity, and photosynthetic activity (2017), Appl. Biochem. Biotechnol., 181, 340-349 .
[Yang 2014] Yang, K.Y.; Haynes, C.A.; Spatzal, T.; Rees, D.C.; Howard, J.B. Turnover-dependent inactivation of the nitrogenase MoFe-protein at high pH (2014), Biochemistry, 53, 333-343 .
[Morrison 2015] Morrison, C.N.; Hoy, J.A.; Zhang, L.; Einsle, O.; Rees, D.C. Substrate pathways in the nitrogenase MoFe protein by experimental identification of small molecule binding sites (2015), Biochemistry, 54, 2052-2060 .
[Sickerman 2017] Sickerman, N.S.; Hu, Y.; Ribbe, M.W. Activation of CO2 by vanadium nitrogenase (2017), Chem. Asian J., 12, 1985-1996 .
[Spatzal 2015] Spatzal, T.; Perez, K.A.; Howard, J.B.; Rees, D.C. Catalysis-dependent selenium incorporation and migration in the nitrogenase active site iron-molybdenum cofactor (2015), eLife, 4, e11620 .
[Buren 2018] Buren, S.; Rubio, L.M. State of the art in eukaryotic nitrogenase engineering (2018), FEMS Microbiol. Lett., 365, 2018 .
[McDonald 2015] McDonald, R.; Zhang, F.; Watts, J.E.; Schreier, H.J. Nitrogenase diversity and activity in the gastrointestinal tract of the wood-eating catfish Panaque nigrolineatus (2015), ISME J., 9, 2712-2724 .
[Scott 2014] Scott, A.D.; Pelmenschikov, V.; Guo, Y.; Yan, L.; Wang, H.; George, S.J.; Dapper, C.H.; Newton, W.E.; Yoda, Y.; Tanaka, Y.; Cramer, S.P. Structural characterization of CO-inhibited Mo-nitrogenase by combined application of nuclear resonance vibrational spectroscopy, extended X-ray absorption fine structure, and density functional theory new insights into the effects of CO binding and the (2014), J. Am. Chem. Soc., 136, 15942-15954 .
[Lukoyanov 2015] Lukoyanov, D.; Yang, Z.Y.; Khadka, N.; Dean, D.R.; Seefeldt, L.C.; Hoffman, B.M. Identification of a key catalytic intermediate demonstrates that nitrogenase is activated by the reversible exchange of N2 for H2 (2015), J. Am. Chem. Soc., 137, 3610-3615 .
[Morrison 2017] Morrison, C.N.; Spatzal, T.; Rees, D.C. Reversible protonated resting state of the nitrogenase active site (2017), J. Am. Chem. Soc., 139, 10856-10862 .
[Vernon 2017] Vernon, S.A.; Pratte, B.S.; Thiel, T. Role of the nifB1 and nifB2 promoters in cell-type-specific expression of two mo nitrogenases in the cyanobacterium Anabaena variabilis ATCC 29413 (2017), J. Bacteriol., 199, e00674 .
[Hu 2014] Hu, Y.; Ribbe, M.W. A journey into the active center of nitrogenase (2014), J. Biol. Inorg. Chem., 19, 731-736 .
[Dance 2017] Dance, I. New insights into the reaction capabilities of His195 adjacent to the active site of nitrogenase (2017), J. Inorg. Biochem., 169, 32-43 .
[Keable 2018] Keable, S.; Vertemara, J.; Zadvornyy, O.; Eilers, B.; Danyal, K.; Rasmussen, A.; De Gioia, L.; Zampella, G.; Seefeldt, L.; Peters, J. Structural characterization of the nitrogenase molybdenum-iron protein with the substrate acetylene trapped near the active site (2018), J. Inorg. Biochem., 180, 129-134 .
[Li 2016] Li, X.X.; Liu, Q.; Liu, X.M.; Shi, H.W.; Chen, S.F. Using synthetic biology to increase nitrogenase activity (2016), Microb. Cell Fact., 15, 43 .
[Rebelein 2017] Rebelein, J.G.; Stiebritz, M.T.; Lee, C.C.; Hu, Y. Activation and reduction of carbon dioxide by nitrogenase iron proteins (2017), Nat. Chem. Biol., 13, 147-149 .
[Ivleva 2016] Ivleva, N.B.; Groat, J.; Staub, J.M.; Stephens, M. Expression of active subunit of nitrogenase via integration into plant organelle genome (2016), PLoS ONE, 11, e0160951 .
[Fay 2015] Fay, A.W.; Wiig, J.A.; Lee, C.C.; Hu, Y. Identification and characterization of functional homologs of nitrogenase cofactor biosynthesis protein NifB from methanogens (2015), Proc. Natl. Acad. Sci. USA, 112, 14829-14833 .
[Stal 2017] Stal, L.J.; Sci. Rep. 7, 5402 (2017) The effect of oxygen concentration and temperature on nitrogenase activity in the heterocystous cyanobacterium Fischerella sp.
[Spatzal 2014] Spatzal, T.; Perez, K.A.; Einsle, O.; Howard, J.B.; Rees, D.C. Ligand binding to the FeMo-cofactor structures of CO-bound and reactivated nitrogenase (2014), Science, 345, 1620-1623 .
[Liu 2019] Liu, X.; Zhao, X.; Li, X.; Chen, S. Suppression of hesA mutation on nitrogenase activity in Paenibacillus polymyxa WLY78 with the addition of high levels of molybdate or cystine (2019), PeerJ, 7, e6294.